MNXR169113: reaction in the MetaNetX namespace

Reaction: GDP + N-acetyl-alpha-neuraminosyl-(2->3)-beta-D-galactosyl-(1->3)-alpha-L-fucosyl-(1->4)-[N-acetyl-beta-D-glucosaminyl-(1->3)]-beta-D-galactosyl-(1->4)-beta-D-glucosyl-(1<->1')-N-acyl-sphing-4-enine = GDP-beta-L-fucose + N-acetyl-alpha-neuraminosyl-(2->3)-beta-D-galactosyl-(1->3)-N-acetyl-beta-D-glucosaminyl-(1->3)-beta-D-galactosyl-(1->4)-beta-D-glucosyl-(1<->1')-N-acyl-sphing-4-enine
Not balanced or not checked.
Compounds:
- GDP (MNXM1103285; chebi:58189), C10H12N5O11P2, charge -3, SMILES NC1=NC2=C(N=CN2[C@@H]2O[C@H](COP(=O)([O-])OP(=O)([O-])[O-])[C@@H](O)[C@H]2O)C(=O)N1
- N-acetyl-alpha-neuraminosyl-(2->3)-beta-D-galactosyl-(1->3)-alpha-L-fucosyl-(1->4)-[N-acetyl-beta-D-glucosaminyl-(1->3)]-beta-D-galactosyl-(1->4)-beta-D-glucosyl-(1<->1')-N-acyl-sphing-4-enine (MNXM163284; chebi:88088), C62H105N3O35*, charge -1, SMILES [*]C(=O)N[C@@H](CO[C@@H]1O[C@H](CO)[C@@H](O[C@@H]2O[C@H](CO)[C@H](O)[C@H](O[C@@H]3O[C@H](CO)[C@@H](O[C@@H]4O[C@@H](C)[C@@H](O)[C@@H](O)[C@@H]4O)[C@H](O[C@@H]4O[C@H](CO)[C@H](O)[C@H](O[C@]5(C(=O)[O-])C[C@H](O)[C@@H](NC(C)=O)[C@H]([C@H](O)[C@H](O)CO)O5)[C@H]4O)[C@H]3NC(C)=O)[C@H]2O)[C@H](O)[C@H]1O)[C@H](O)/C=C/CCCCCCCCCCCCC
- GDP-beta-L-fucose (MNXM1364176; chebi:57273), C16H23N5O15P2, charge -2, SMILES C[C@@H]1O[C@H](OP(=O)([O-])OP(=O)([O-])OC[C@H]2O[C@@H](N3C=NC4=C3N=C(N)NC4=O)[C@H](O)[C@@H]2O)[C@@H](O)[C@H](O)[C@@H]1O
- N-acetyl-alpha-neuraminosyl-(2->3)-beta-D-galactosyl-(1->3)-N-acetyl-beta-D-glucosaminyl-(1->3)-beta-D-galactosyl-(1->4)-beta-D-glucosyl-(1<->1')-N-acyl-sphing-4-enine (MNXM735782; chebi:88073), C56H95N3O31*, charge -1, SMILES [*]C(=O)N[C@@H](CO[C@@H]1O[C@H](CO)[C@@H](O[C@@H]2O[C@H](CO)[C@H](O)[C@H](O[C@@H]3O[C@H](CO)[C@@H](O)[C@H](O[C@@H]4O[C@H](CO)[C@H](O)[C@H](O[C@]5(C(=O)[O-])C[C@H](O)[C@@H](NC(C)=O)[C@H]([C@H](O)[C@H](O)CO)O5)[C@H]4O)[C@H]3NC(C)=O)[C@H]2O)[C@H](O)[C@H]1O)[C@H](O)/C=C/CCCCCCCCCCCCC

The same reaction in each source database:
- Rhea 47888: N-acetyl-alpha-neuraminosyl-(2->3)-beta-D-galactosyl-(1->3)-N-acetyl-beta-D-glucosaminyl-(1->3)-beta-D-galactosyl-(1->4)-beta-D-glucosyl-(1<->1')-N-acyl-sphing-4-enine + GDP-beta-L-fucose = N-acetyl-alpha-neuraminosyl-(2->3)-beta-D-galactosyl-(1->3)-alpha-L-fucosyl-(1->4)-[N-acetyl-beta-D-glucosaminyl-(1->3)]-beta-D-galactosyl-(1->4)-beta-D-glucosyl-(1<->1')-N-acyl-sphing-4-enine + GDP + H(+)
